Organism: Parastagonospora nodorum (strain SN15 / ATCC MYA-4574 / FGSC 10173) (Glume blotch fungus) (Phaeosphaeria nodorum)

Sub-pathway: chorismate from D-erythrose 4-phosphate and phosphoenolpyruvate
Step 2 of 7: Pentafunctional AROM polypeptide, gene SNOG_01444, UniProt Q0V3H0, EC 4.2.3.4, 2.5.1.19, 2.7.1.71, 4.2.1.10, 1.1.1.25
  7-phospho-2-dehydro-3-deoxy-D-arabino-heptonate = 3-dehydroquinate + phosphate [RHEA:21968]
  3-dehydroquinate = 3-dehydroshikimate + H2O [RHEA:21096]
  shikimate + NADP(+) = 3-dehydroshikimate + NADPH + H(+) [RHEA:17737]
  shikimate + ATP = 3-phosphoshikimate + ADP + H(+) [RHEA:13121]
  3-phosphoshikimate + phosphoenolpyruvate = 5-O-(1-carboxyvinyl)-3-phosphoshikimate + phosphate [RHEA:21256]
  Cofactors: Zn(2+)
  Location: Cytoplasm
  Function: The AROM polypeptide catalyzes 5 consecutive enzymatic reactions in prechorismate polyaromatic amino acid biosynthesis.
  Evidence for the pathway: by sequence model
Step 3 of 7: Pentafunctional AROM polypeptide, gene SNOG_01444, UniProt Q0V3H0, EC 4.2.3.4, 2.5.1.19, 2.7.1.71, 4.2.1.10, 1.1.1.25
  7-phospho-2-dehydro-3-deoxy-D-arabino-heptonate = 3-dehydroquinate + phosphate [RHEA:21968]
  3-dehydroquinate = 3-dehydroshikimate + H2O [RHEA:21096]
  shikimate + NADP(+) = 3-dehydroshikimate + NADPH + H(+) [RHEA:17737]
  shikimate + ATP = 3-phosphoshikimate + ADP + H(+) [RHEA:13121]
  3-phosphoshikimate + phosphoenolpyruvate = 5-O-(1-carboxyvinyl)-3-phosphoshikimate + phosphate [RHEA:21256]
  Cofactors: Zn(2+)
  Location: Cytoplasm
  Function: The AROM polypeptide catalyzes 5 consecutive enzymatic reactions in prechorismate polyaromatic amino acid biosynthesis.
  Evidence for the pathway: by sequence model
Step 4 of 7: Pentafunctional AROM polypeptide, gene SNOG_01444, UniProt Q0V3H0, EC 4.2.3.4, 2.5.1.19, 2.7.1.71, 4.2.1.10, 1.1.1.25
  7-phospho-2-dehydro-3-deoxy-D-arabino-heptonate = 3-dehydroquinate + phosphate [RHEA:21968]
  3-dehydroquinate = 3-dehydroshikimate + H2O [RHEA:21096]
  shikimate + NADP(+) = 3-dehydroshikimate + NADPH + H(+) [RHEA:17737]
  shikimate + ATP = 3-phosphoshikimate + ADP + H(+) [RHEA:13121]
  3-phosphoshikimate + phosphoenolpyruvate = 5-O-(1-carboxyvinyl)-3-phosphoshikimate + phosphate [RHEA:21256]
  Cofactors: Zn(2+)
  Location: Cytoplasm
  Function: The AROM polypeptide catalyzes 5 consecutive enzymatic reactions in prechorismate polyaromatic amino acid biosynthesis.
  Evidence for the pathway: by sequence model
Step 5 of 7: Pentafunctional AROM polypeptide, gene SNOG_01444, UniProt Q0V3H0, EC 4.2.3.4, 2.5.1.19, 2.7.1.71, 4.2.1.10, 1.1.1.25
  7-phospho-2-dehydro-3-deoxy-D-arabino-heptonate = 3-dehydroquinate + phosphate [RHEA:21968]
  3-dehydroquinate = 3-dehydroshikimate + H2O [RHEA:21096]
  shikimate + NADP(+) = 3-dehydroshikimate + NADPH + H(+) [RHEA:17737]
  shikimate + ATP = 3-phosphoshikimate + ADP + H(+) [RHEA:13121]
  3-phosphoshikimate + phosphoenolpyruvate = 5-O-(1-carboxyvinyl)-3-phosphoshikimate + phosphate [RHEA:21256]
  Cofactors: Zn(2+)
  Location: Cytoplasm
  Function: The AROM polypeptide catalyzes 5 consecutive enzymatic reactions in prechorismate polyaromatic amino acid biosynthesis.
  Evidence for the pathway: by sequence model
Step 6 of 7: Pentafunctional AROM polypeptide, gene SNOG_01444, UniProt Q0V3H0, EC 4.2.3.4, 2.5.1.19, 2.7.1.71, 4.2.1.10, 1.1.1.25
  7-phospho-2-dehydro-3-deoxy-D-arabino-heptonate = 3-dehydroquinate + phosphate [RHEA:21968]
  3-dehydroquinate = 3-dehydroshikimate + H2O [RHEA:21096]
  shikimate + NADP(+) = 3-dehydroshikimate + NADPH + H(+) [RHEA:17737]
  shikimate + ATP = 3-phosphoshikimate + ADP + H(+) [RHEA:13121]
  3-phosphoshikimate + phosphoenolpyruvate = 5-O-(1-carboxyvinyl)-3-phosphoshikimate + phosphate [RHEA:21256]
  Cofactors: Zn(2+)
  Location: Cytoplasm
  Function: The AROM polypeptide catalyzes 5 consecutive enzymatic reactions in prechorismate polyaromatic amino acid biosynthesis.
  Evidence for the pathway: by sequence model

Pathway: chorismate biosynthesis (metabolic intermediate biosynthesis) in Parastagonospora nodorum (strain SN15 / ATCC MYA-4574 / FGSC 10173) (Glume blotch fungus) (Phaeosphaeria nodorum).
